MNXR168285: 18S rRNA (guanine(1575)-N(7))-methyltransferase

Reaction: guanosine(1575) in yeast 18S rRNA + S-adenosyl-L-methionine = N(7)-methylguanosine(1575) in yeast 18S rRNA + S-adenosyl-L-homocysteine
Not balanced or not checked.
Compounds:
- guanosine(1575) in yeast 18S rRNA (MNXM1090087; rheaG:10387)
- S-adenosyl-L-methionine (MNXM1363767; chebi:59789), C15H23N6O5S, charge 1, SMILES C[S+](CC[C@H]([NH3+])C(=O)[O-])C[C@H]1O[C@@H](N2C=NC3=C2N=CN=C3N)[C@H](O)[C@@H]1O
- N(7)-methylguanosine(1575) in yeast 18S rRNA (MNXM1090088; rheaG:10388)
- S-adenosyl-L-homocysteine (MNXM1102167; chebi:57856), C14H20N6O5S, charge 0, SMILES NC1=NC=NC2=C1N=CN2[C@@H]1O[C@H](CSCC[C@H]([NH3+])C(=O)[O-])[C@@H](O)[C@H]1O
EC numbers: 2.1.1.309 (18S rRNA (guanine(1575)-N(7))-methyltransferase)

The same reaction in each source database:
- Rhea 43172: guanosine(1575) in yeast 18S rRNA + S-adenosyl-L-methionine = N(7)-methylguanosine(1575) in yeast 18S rRNA + S-adenosyl-L-homocysteine
